Caption: Proposed biosynthetic pathway of polysaccharides from C. militaris [55]. 1. Glucokinase. 2. Phosphoglucose isomerase. 3. Phosphate mannose isomerase. 4. Phosphomannose mutase. 5. GDP-mannose pyrophosphorylase. 6. α-Phosphoglucose mutase. 7. UDP glucose pyrophosphorylase. 8. dTDP-glucose pyrophosphorylase. 9. Rhamnose synthase. 10. UDP-glucose-4-epimerase. 11. UDP-glucose dehydrogenase. 12. β-Galactosidase. 13. Galactosidase. 14. Galactokinase. 15. UDP-glucose–hexose-1-phosphate uridylyltransferase. 16. UDP-xylose synthase. 17. UDP-xylose-4-epimerase
Paper: Advancing Cordyceps militaris Industry: Gene Manipulation and Sustainable Biotechnological Strategies. Yan Hu, et al. Bioengineering (Basel). 2024 Aug;11(8). PMC11351413, F3
Pathway figure: Proposed biosynthetic pathway of polysaccharides from C
